Emerin complex 24
Homo sapiens, CORUM

Complexes are named on the basis of their S300 elution fraction number. Subunits 9-15 were identified via LCMS/MS analysis.

Functions: nucleus; DNA replication; RNA processing
Disease: Emerin is involved in Emery-Dreifuss muscular dystrophy (EDMD).
Purification: affinity chromatography technology; molecular sieving; ion exchange chromatography
Reference: PMID 17620012

Subunits (15):
- BANF2 (BANF family member 2): Barrier-to-autointegration factor-like protein
- C1QBP (complement C1q binding protein): Complement component 1 Q subcomponent-binding protein, mitochondrial
- EMD (emerin): Emerin
- H1-1 (H1.1 linker histone, cluster member): Histone H1.1
- H3C1 (H3 clustered histone 1): Histone H3.1
- HNRNPU (heterogeneous nuclear ribonucleoprotein U): Heterogeneous nuclear ribonucleoprotein U
- LMNA (lamin A/C): Prelamin-A/C
- LMNB1 (lamin B1): Lamin-B1
- MCM2 (minichromosome maintenance complex component 2): DNA replication licensing factor MCM2
- MCM4 (minichromosome maintenance complex component 4): DNA replication licensing factor MCM4
- MCM6 (minichromosome maintenance complex component 6): DNA replication licensing factor MCM6
- NMI (N-myc and STAT interactor): N-myc-interactor
- RB1 (RB transcriptional corepressor 1): Retinoblastoma-associated protein
- RBL2 (RB transcriptional corepressor like 2): Retinoblastoma-like protein 2
- SAP130 (Sin3A associated protein 130): Histone deacetylase complex subunit SAP130
